# ATP-dependent 6-phosphofructokinase (gene PFKA, UniProt Q5PIR6, HMDBP13258); also called ATP-PFK, Phosphofructokinase, Phosphohexokinase

Organism: Salmonella enterica subsp. enterica serovar Paratyphi A str. ATCC 9150
EC: 2.7.1.11
Specific function: Catalyzes the phosphorylation of D-fructose 6-phosphate to fructose 1,6-bisphosphate by ATP, the first committing step of glycolysis.
Domains: PFK (PF00365)

## Pathways
Biosynthesis of amino acids (map01230); Biosynthesis of secondary metabolites (map01110); Carbon metabolism (map01200); Fructose and mannose metabolism (map00051); Galactose metabolism (map00052); glycolysis; Glycolysis / Gluconeogenesis (map00010); Methane metabolism (map00680); Microbial metabolism in diverse environments (map01120); Pentose phosphate pathway (map00030); RNA degradation (map03018)

## Gene Ontology
Biological process: fructose 6-phosphate metabolic process
Cellular component: cytoplasm
Molecular function: ATP binding; metal ion binding; 6-phosphofructokinase activity

## References
PMID 15531882